stu-9 (WB:WBGene00006294)
Organism: Caenorhabditis elegans
Type: Gene Ontology causal activity model

Annotated activities:
- WBGene00006294 acts causally upstream of or within embryo development ending in birth or egg hatching [PMID 9649522]
- WBGene00006294 acts causally upstream of or within mitotic cell cycle [PMID 9649522]